Curated chemical-gene interactions, Comparative Toxicogenomics Database
Organism: Rattus norvegicus

The compound results in decreased expression of mRNA:
- Pck1 (PMID 11597575)

Compound: englitazone (MeSH C066021)
